RSV induces Uric acid and leads to Th2 response
Uric acid pathway activation during Respiratory virus infection promotes Th2 immune responses via innate cytokine production and ILC2 accumulation. Wendy Fonseca, et al. Mucosal Immunol. ;13(4):691-701. PMC7316593, F8

RSV infected airway epithelial cells (AECs) trigger the production of uric acid, IL-33, TSLP, and CCL2. AECs and macrophages increase the expression of innate cytokines when uric acid is upregulated. CCL2 can recruit monocytes, APC, and T cells to the lung, while IL-33 along with TSLP and IL-1β will recruit and activate ILC2.

Possible Homo sapiens genes, matched automatically to the figure's text: IL33, CCL2, IL1B, TSLP, APCS, IL13
Possible Mus musculus genes, matched automatically to the figure's text: Ccl2, Tslp, Apcs, Il13
